A biochemical reaction

Equation:
cis-4-Carboxymethylenebut-2-en-4-olide + H2O <=> 2-Maleylacetate

Compounds:
  H2O (C00001, H2O)
  2-Maleylacetate (C02222, C6H6O5)
  cis-4-Carboxymethylenebut-2-en-4-olide (C04431, C6H4O4)

Substrate-product pairs:
  2-Maleylacetate / cis-4-Carboxymethylenebut-2-en-4-olide (RC01018)

Pathways:
  Chlorocyclohexane and chlorobenzene degradation (map00361)
  Microbial metabolism in diverse environments (map01120)

The reaction described above: 4-carboxymethylenebut-2-en-4-olide lactonohydrolase
KEGG reaction R03893

Enzymes:
  carboxymethylenebutenolidase (EC 3.1.1.45)

Orthologs:
  carboxymethylenebutenolidase (clcD, K01061): human CMBL; budding yeast YDL086W; Arabidopsis AT2G32520; E. coli ysgA

Cross-references:
  RHEA: 12375
